benzofuran
Homo sapiens, Comparative Toxicogenomics Database, MeSH C105430

Benzofuran analog results in decreased activity of protein:
- CYP19A1 (PMID 15968818)
- CYP1A2 (PMID 15916432)

Effects on cell and tissue processes:
- [aristolochic acid I affects cellular metabolic process] which results in increased abundance of benzofuran, in Kidney, Cell Line (PMID 33212167)
